MNXR206509: reaction in the MetaNetX namespace

Reaction: Malonic dialdehyde + H(+) + (12S)-hydroxy-(5Z,8E,10E)-heptadecatrienoate = prostaglandin H2
Mass and charge balanced.

The same reaction in each source database:
- VMH RE1077C: prostaglandin H2(1-) => 2 h + malonic dialdehyde + (12S)-12-hydroxyheptadeca-5,8,10-trienoic acid (12S-HHT)
